MARVELD2 (Homo sapiens): relations recorded in Comparative Toxicogenomics Database
Pathway Commons computed the links between genes from records about chemicals. Many just mean that two genes share a chemical or a treatment in the cited papers.

MARVELD2 has its expression controlled by NOG [PMID 27188386].
MARVELD2 is affected by Aflatoxin B2 alpha [PMID 30157460]; aflatoxin B1 [PMID 27153756]; all-trans-retinoic acid [PMID 21934132]; aristolochic acid A [PMID 33212167]; benzo[a]pyrene [PMID 27901495]; bisphenol A [PMID 36232920]; caffeine [PMID 35688186]; cyclosporin A [PMID 25562108]; disodium selenite [PMID 18175754]; dorsomorphin [PMID 27188386]; ethyl methanesulfonate [PMID 23649840]; folic acid [PMID 21867686]; leflunomide [PMID 28988120]; lithium chloride [PMID 23527032]; methyl methanesulfonate [PMID 23649840]; methylmercury chloride [PMID 23179753, 26272509, 27188386]; nickel sulfate [PMID 22714537]; paracetamol [PMID 22230336]; potassium chromate [PMID 22714537]; silicon dioxide [PMID 25895662]; sunitinib [PMID 31533062]; triclosan [PMID 30510588].